MNXR192843: proline betaine--corrinoid protein Co-methyltransferase

Reaction: a [Co(I) quaternary-amine-specific corrinoid protein] (MNXM1134243) + L-proline betaine (MNXM18941) + H(+) (MNXM1) = a [methyl-Co(III) quaternary-amine-specific corrinoid protein] (MNXM1134515) + N-methyl-L-proline (MNXM12285)
Mass and charge balanced.
Compounds:
- a [Co(I) quaternary-amine-specific corrinoid protein] (MNXM1134243; metacycM:CoI-MtpC-Proteins), C54H79CoN14O9*2, charge 0, SMILES [*]N[C@@H](CC1=CNC=[N+]1[Co-4]123N4C5=C(C)C6=[N+]1C(=CC1=[N+]2C(=C(C)C2=[N+]3[C@@](C)([C@H]4[C@H](CC(N)=O)[C@@]5(C)CCC(=O)NC[C@@H](C)O)[C@@](C)(CC(N)=O)[C@@H]2CCC(N)=O)[C@@](C)(CC(N)=O)[C@@H]1CCC(N)=O)C(C)(C)[C@@H]6CCC(N)=O)C([*])=O
- L-proline betaine (MNXM18941; chebi:35280), C7H13NO2, charge 0, SMILES C[N+]1(C)CCC[C@H]1C(=O)[O-]
- H(+) (MNXM1; mnx:PROTON), H, charge 1, SMILES [H+]
- a [methyl-Co(III) quaternary-amine-specific corrinoid protein] (MNXM1134515; metacycM:Methylated-MtpC-Proteins), C55H82CoN14O9*2, charge 1, SMILES [*]N[C@@H](CC1=CNC=[N+]1[Co-3]123(C)N4C5=C(C)C6=[N+]1C(=CC1=[N+]2C(=C(C)C2=[N+]3[C@@](C)([C@H]4[C@H](CC(N)=O)[C@@]5(C)CCC(=O)NC[C@@H](C)O)[C@@](C)(CC(N)=O)[C@@H]2CCC(N)=O)[C@@](C)(CC(N)=O)[C@@H]1CCC(N)=O)C(C)(C)[C@@H]6CCC(N)=O)C([*])=O
- N-methyl-L-proline (MNXM12285; chebi:133743), C6H11NO2, charge 0, SMILES C[NH+]1CCC[C@H]1C(=O)[O-]
EC numbers: 2.1.1.388 (proline betaine--corrinoid protein Co-methyltransferase)

The same reaction in each source database:
- MetaCyc RXN-21062: L-proline betaine + a [Co(I) quaternary-amine-specific corrinoid protein] + H+ => a [methyl-Co(III) quaternary-amine-specific corrinoid protein] + N-methyl-L-proline
